Complex: CyclinD1-CDK4-CDK6 complex
Species: Homo sapiens
Database: CORUM
Description: Upon myocyte differentiation subunit composition of the CDK4/6 complex is altered. Interaction with cyclinD1 is reduced but interaction with cyclinD3 and p21 is enhanced thus inhibiting the kinase activity of CDK4/6.
Functions: G1/S transition of mitotic cell cycle; mitotic cell cycle; skeletal muscle tissue development; intracellular signal transduction
Purification: anti tag coimmunoprecipitation
Reference: PMID 8930396

Subunits (3):
- CCND1 (cyclin D1): G1/S-specific cyclin-D1
- CDK4 (cyclin dependent kinase 4): Cyclin-dependent kinase 4
- CDK6 (cyclin dependent kinase 6): Cyclin-dependent kinase 6
